Complex: Dynein-1 complex, variant 11
Organism: Homo sapiens
Complex Portal accession: CPX-26380
Assembly: Heterododecamer

Multi-protein molecular motor. Dynein-1 is one of three major classes of dynein, which share a conserved motor domain that couples ATP hydrolysis with conformational changes to power intracellular retrograde movement of cargoes including vesicles and organelles along microtubules within the cytoplasm. Mutations in DYNC1H1 have been implicated in neurological disorders including an axonal form of Charcot-Marie-Tooth disease.

Properties: Roughly around 1.4MDa, Dynein-1 is composed of 12 copies of six different proteins in humans. Dynein-1 is typically composed of three types of light chains (LC) commonly shared between dyneins, and three chains specific to dynein-1, which includes the force-generating motor-domain-containing heavy chains DYNC1H1 with a ring of six ATPases associated with diverse cellular activities (AAA+) modules. The other components arise from a pool of two LC-intermediates, DYNC1LI1/2, four LCs DYNLRB1/2, DYNLL1/2, DYNLT1/3, and two different intermediate chains (ICs), DYNC1I1 and DYNC1I2. The Light ICs serve as a major binding interface for cargo-adaptor proteins, the ICs interact with dynactin (CPX-26352) while the LCs are reported to bind to distinct cargo protein subsets to create diversity in cargo-dynein interactions.

Gene Ontology: minus-end-directed microtubule motor activity (GO:0008569); positive regulation of intracellular transport (GO:0032388); cytoskeletal motor activity (GO:0003774); cytoplasmic dynein complex (GO:0005868)

Components:
1. DYNC1LI2 (Cytoplasmic dynein 1 light intermediate chain 2, UniProt O43237), 2 copies
2. DYNLT1 (Dynein light chain Tctex-type 1, UniProt P63172), 2 copies
3. DYNC1I2 (Cytoplasmic dynein 1 intermediate chain 2, UniProt Q13409), 2 copies
4. DYNC1H1 (Cytoplasmic dynein 1 heavy chain 1, UniProt Q14204), 2 copies
5. DYNLL2 (Dynein light chain 2, cytoplasmic, UniProt Q96FJ2), 2 copies
6. DYNLRB1 (Dynein light chain roadblock-type 1, UniProt Q9NP97), 2 copies

Disease: CHARCOT-MARIE-TOOTH DISEASE, AXONAL, TYPE 2O [MIM:614228; MONDO:0018993]: An axonal form of Charcot-Marie-Tooth disease, a disorder of the peripheral nervous system, characterized by progressive weakness and atrophy, initially of the peroneal muscles and later of the distal muscles of the arms. Charcot-Marie-Tooth disease is classified in two main groups on the basis of electrophysiologic properties and histopathology: primary peripheral demyelinating neuropathies (designated CMT1 when they are dominantly inherited) and primary peripheral axonal neuropathies (CMT2). Neuropathies of the CMT2 group are characterized by signs of axonal degeneration in the absence of obvious myelin alterations, normal or slightly reduced nerve conduction velocities, and progressive distal muscle weakness and atrophy.
PDB structures: 5OWO, 6F1V
Evidence: biological system reconstruction evidence based on paralogy evidence used in manual assertion (ECO:0005546)
References: PMID 24986880, PMID 29662141, PMID 36973253, PMID 33957056, PMID 30016153, PMID 35006274